Klre1 (MGI:MGI:2662547)
GO-CAM causal activity model. Organism: Mus musculus.

Annotated activities:
- Klre1 has identical protein binding; input Klre1 [PMID 14707119]
- Klre1 acts causally upstream of or within natural killer cell activation [PMID 14707119]
- Klre1 acts causally upstream of or within positive regulation of natural killer cell mediated cytotoxicity [PMID 14707119]
- Klre1 acts causally upstream of or within stimulatory C-type lectin receptor signaling pathway (occurs in natural killer cell) [PMID 14707119]
- Klre1 acts causally upstream of or within positive regulation of type II interferon production [PMID 14707119]
- Klre1 has transmembrane signaling receptor activity; occurs in natural killer cell [PMID 14707119]
Other statements:
- Klre1 (located in external side of plasma membrane (part of natural killer cell)) [PMID 14707119]
- Klre1 (located in plasma membrane (part of natural killer cell)) [PMID 14707119]